HOXB5 (homeobox B5)
Homo sapiens, CollecTRI

Content: signed transcription factor to target gene interactions collected from curated and text-mined resources

Activated targets (1):
- KDR (kinase insert domain receptor): GOA; PMID 12897140

Targets with no sign in the literature, counted as activated by default (4):
- TNC (tenascin C): GEREDB; PMID 17127343
- RASSF1 (Ras association domain family member 1): ExTRI; PMID 17029216
- ANGPT2 (angiopoietin 2): ExTRI; PMID 19403561
- RET (ret proto-oncogene): ExTRI; PMID 21677782
